Reaction: gamma-Coniceine = octanoate
Not balanced or not checked.

The same reaction in each source database:
- KEGG: Octanoic acid <=> gamma-Coniceine
- ModelSEED: octanoate = gamma-Coniceine

Names: R08509

Source identifiers: KEGG R08509, ModelSEED rxn12152
MetaNetX MNXR112052
